A compound

Properties:
* Formula: C43H44ClN3O12
* Exact mass: 829.2614
* Mol weight: 830.27

The compound described above: Aromatized deshydroxy-C-1027 chromophore
KEGG compound C11443

Cross-references:
* PubChem: 13615
* ChEBI: 2841
* NIKKAJI: J1.797.517J
